Targeting the p53 Pathway in CLL: State of the Art and Future Perspectives
Targeting the p53 Pathway in CLL: State of the Art and Future Perspectives. Marwan Kwok, et al. Cancers (Basel). 2021 Sep;13(18):4681. PMC8468925, F3

Exploiting cellular vulnerabilities induced by a defective p53 pathway. Alterations in the p53 pathway abrogate response to cellular stress. As a consequence, p53- or ATM-defective cells are sensitive to oxidative-stress-inducing agents such as PEITC or parthenolide. Abrogation of DNA damage response (DDR) leads to a number of cellular dependencies (addictions) in which tumor cells rely upon alternative pathways to repair DNA damage. Consequently, inhibition of these dependency pathways (i.e., ATR, USP7, PARP, or DNA-PK) leads to selective killing of p53 pathway-defective cells.

Text mining of the figure suggests these Homo sapiens genes: ATM, ATR, USP7
Text mining of the figure suggests these Mus musculus genes: Atm, Atr, Usp7
